SPATA31A6 (Homo sapiens): relations recorded in Comparative Toxicogenomics Database

SPATA31A6 is affected by benzo[a]pyrene [PMID 27901495].